trehalose biosynthesis IV

Source: MetaCyc pathway diagram

Identifier: PWY-2622

Processes:
1. α,α-trehalose <=> α-maltose
   catalysed by: TreS (inhibited by Hg2+, Cu2+); TreS (inhibited by Zn2+, Cu2+, Ni2+, Hg2+); TreS (inhibited by Zn2+, tris, Hg2+, Cu2+); TreS (needs or is activated by nigerose) (inhibited by tris)
